Variant: PPP1CB mutation
KEGG variant 5500v1, Homo sapiens
Type: Gain of function
Gene: PPP1CB  serine/threonine-protein phosphatase PP1-beta catalytic subunit isoform 1

Variations:
  mutations; OmimVar: 600590

Networks:
  MAPK signaling (nt06526)

Diseases:
  Noonan-like syndrome with loose anagen hair (H02191)

References:
  Ma L et al. De novo missense variants in PPP1CB are associated with intellectual disability and congenital heart disease. Hum Genet 135:1399-1409 (2016) doi:10.1007/s00439-016-1731-1
  Tartaglia M et al. The molecular genetics of RASopathies: An update on novel disease genes and new disorders. Am J Med Genet C Semin Med Genet 190:425-439 (2022) doi:10.1002/ajmg.c.32012
